EC 3.1.3.16: protein-serine/threonine phosphatase (BRENDA) (part 23 of 30)
Reaction: [a protein]-serine/threonine phosphate + H2O = [a protein]-serine/threonine + phosphate

Molecular weight:
- conversion of most large forms to small forms of 30000 by treatment with ethanol and freezing/thawing; Homo sapiens, Sus scrofa, Cavia porcellus [Takeda 1985, Schlender 1985, Mieskes 1987]
- 103000-109000 Da; Homo sapiens [Takeda 1985]
- 103000-109000 Da (gel filtration); Gallus gallus [Kanayama 1985]
- 103000-109000 Da (phosphatase 2A2, sedimentation equilibrium centrifugation); Oryctolagus cuniculus [Tung 1985]
- 103000-109000 Da (phosphatase IV, calculation from Stokes' radius, gel filtration); Sus scrofa [Takeda 1985]
- 103000-109000 Da (phosphatase IV, gel filtration); Homo sapiens [Usui 1988]
- 105000-115000 Da (gel filtration); Arabidopsis thaliana [Andreeva 2001a]
- 130000 Da (x * 130000, SDS-PAGE XPR130, x * 72000, SDS-PAGE, XN73); Xenopus laevis [Stevens 2003]
- 130000 Da (x * 45000-50000 + x * 130000, recombinant Ppp5, SDS-PAGE); Homo sapiens [Zeke 2005]
- 136000-140000 Da (calculation from Stokes' radius and sedimentation coefficient); Oryctolagus cuniculus [Kramer 1987]
- 136000-140000 Da (phosphatase SP, similar to phosphatase 2A2); Bos taurus [Reed 1987]
- 140000-160000 Da (gel filtration); Zea mays [Awotunde 2000]
- 150000 Da (gel filtration); Homo sapiens [Cheng 2001]
- 150000 Da (heterotrimeric phosphatase 2A catalyzing the dephosphorylation of fructose-6-phosphate,2-kinase:fructose-2,6-bisphosphatase, gel filtration); Rattus norvegicus [Nishimura 1995]
- 150000-165000 Da (gel filtration, calculation from Stokes' radius and sucrose density gradient centrifugation); Rattus norvegicus [Tamura 1980b]
- 150000-165000 Da (phosphatase PCSM, sedimentation equilibrium centrifugation); Oryctolagus cuniculus [Waelkens 1987a]
- 150000-165000 Da (phosphatase SMP-I, sedimentation equilibrium centrifugation); Meleagris gallopavo [Pato 1985]
- 155000 Da (PP2A holoenzyme, X-ray crystallography); Homo sapiens [Xu 2008]
- 165000 Da (gel filtration); Homo sapiens [Cheng 2001]
- 170000 Da (gel filtration); Zea mays [Dong 2001]
- 170000 Da (phosphatase PP2A, gel filtration); Homo sapiens [Nagase 1997]
- 177000-180000 Da; Homo sapiens [Takeda 1985]
- 177000-180000 Da (calculation from Stokes' radius and sucrose density gradient centrifugation); Rattus norvegicus [Tamura 1980a]
- 177000-180000 Da (enzyme I, gel filtration); Triticum aestivum [Polya 1988]
- 177000-180000 Da (phosphatase 2A0, sedimentation equilibrium centrifugation); Oryctolagus cuniculus [Tung 1985]
- 177000-180000 Da (phosphatase I, calculation from Stokes' radius); Sus scrofa [Takeda 1985]
- 177000-180000 Da (phosphatase III, gel filtration); Homo sapiens [Usui 1988]
- 18000 Da (1 * 60000, subunit A, + 2 * 18000, subunit B, retina isozyme CaN A and B subunits, SDS-PAGE); Bos taurus [Zuo 2010]
- 180000-200000 Da (gel filtration); Zea mays [Awotunde 2000]
- 19000 Da (1 * 61000 + 1 * 19000, calcineurin A, catalytic subunit + calcineurin B, Ca2+-binding subunit); Rattus norvegicus [Haddy 1994]
- 199000 Da (enzyme reconstituted from isolated alpha, beta and gamma subunits, gel filtration); Sus scrofa [Imaoka 1983]
- 20000 Da (1 * 4000 + 1 * 20000, SDS-PAGE); Saccharomyces cerevisiae [Suhre 2006]
- 202000 Da (phosphatase 2A1, sedimentation equilibrium centrifugation); Oryctolagus cuniculus [Tung 1985]
- 220000-230000 Da (gel filtration); Artemia sp. [Thoen 1986]
- 220000-230000 Da (phosphatase PCSH1, gel filtration); Oryctolagus cuniculus [Waelkens 1987a]
- 220000-230000 Da (phosphatase SMP-I, gel filtration); Meleagris gallopavo [Pato 1985]
- 224000 Da (partially purified, gel filtration); Sus scrofa [Imaoka 1983]
- 25000 Da (SDS-PAGE); Lambdavirus lambda [Zhou 1993]
- 250000 Da (gel filtration); Homo sapiens [Cheng 2001]
- 260000 Da (gel filtration); Cavia porcellus, Rattus norvegicus [Mieskes 1987, Tamura 1980a]
- 260000 Da (phosphatase PCSM, gel filtration); Oryctolagus cuniculus [Waelkens 1987a]
- 27000 Da (PP2C type phosphatase, calculation from nucleotide sequence); Pseudomonas aeruginosa [Mukhopadhyay 1999]
- 28000 Da (gel filtration); Saccharolobus solfataricus [Kennelly 1993]
- 28000 Da (phosphatase KAP, gel filtration, SDS-PAGE); Homo sapiens [Hanlon 1998]
- 28000-32000 Da (enzyme II, gel filtration); Triticum aestivum [Polya 1988]
- 28000-32000 Da (gel filtration); Glycine max, Rattus norvegicus [Lin 1980, Titanji 1977]
- 29000-29997 Da (recombinant His6-tagged mutant R164A, mass spectrometry and gel filtration); Mycoplasmopsis synoviae [Menegatti 2015]
- 29000-30045 Da (recombinant His6-tagged mutant D122A, mass spectrometry and gel filtration); Mycoplasmopsis synoviae [Menegatti 2015]
- 29000-30087 Da (recombinant His6-tagged wild-type enzyme, mass spectrometry and gel filtration); Mycoplasmopsis synoviae [Menegatti 2015]
- 30800 Da (calculation from nucleotide sequence); Methanosarcina thermophila [Solow 1997]
- 31000 Da (alpha1beta1gamma1, 1 * 31000 + 1 * 69000 + 1 * 56000, SDS-PAGE); Sus scrofa [Imaoka 1983]
- 32000 Da (1 * 35000 + 1 * 32000, SDS-PAGE); Rattus norvegicus [Foley 2007]
- 32000 Da (gel filtration); Homo sapiens [Cheng 2001]
- 32000 Da (isozyme PP1, SDS-PAGE); Homo sapiens [Yi 2008]
- 32000 Da (isozyme PP2A, SDS-PAGE); Homo sapiens [Yi 2008]
- 33000 Da (1 * 33000, phosphatase PP2Ac, SDS-PAGE); Neurospora crassa [Szöör 1995]
- 33000 Da (membrane-bound phosphatase PP3, SDS-PAGE); Bos taurus [Honkanen 1991]
- 33340 Da (x * 33340, calculation from sequence); Pyrodictium abyssi [Mai 1998]
- 33765 Da (x * 33765, calculated from sequence); Saccharolobus solfataricus [Leng 1995]
- 34000 Da (phosphatase 2A, 1 * 72000 + 1 * 63000 + 1 * 34000, SDS-PAGE); Homo sapiens [Nagase 1997]
- 34000 Da (x * 34000, SDS-PAGE and calculated from nucleic acid sequence); Plasmodium falciparum [Dobson 2001]
- 346000 Da (gel filtration); Artemia sp. [Thoen 1986]
- 35000 Da (1 * 35000 + 1 * 32000, SDS-PAGE); Rattus norvegicus [Foley 2007]
- 35000 Da (1 * 35000 Da, SDS-PAGE); Arabidopsis thaliana [Stubbs 2001]
- 35000 Da (SDS-PAGE); Drosophila melanogaster, Homo sapiens [Wang 2008b]
- 35000 Da (calculated from amino acid sequence, catalytic subunit); Rattus norvegicus [Kloeker 2003]
- 35000 Da (catalytic subunit PP4c, SDS-PAGE); Homo sapiens [Mourtada-Maarabouni 2008]
- 35000 Da (gel filtration, phosphatase PP2Ac); Neurospora crassa [Szöör 1995]
- 35000 Da (x * 35000, catalytic subunit, SDS-PAGE); Mus musculus [Taira 2013]
- 36000 Da (1 * 60000 + 1 * 36000, SDS-PAGE); Homo sapiens [Kochinyan 2007]
- 36000 Da (1 * 65000 + 1 * 36000 + 1 * ?, the PP2A core enzyme comprises a 65000 Da scaffold subunit and a 36000 Da catalytic subunit, to gain full activity toward specific substrates the PP2A core enzyme interacts with a variable regulatory subunit to form a heterotrimeric holoenzyme); Homo sapiens [Xu 2008]
- 36000 Da (1 * 65000 + 1 * 36000 + 1 * ?, the heterotrimer consists of a 36000 Da catalytic C subunit, a 65000 Da structural A subunit, and a regulatory B subunit PP2AB); Mus musculus [Kim 2008]
- 36000 Da (1 * 65000 + 1 * 36000, the PP2A holoenzyme consists of an about 36 kDa catalytic subunit C and an about 65 kDa structural subunit A that together form an AC core dimer); Homo sapiens [Gushiken 2008]
- 36000 Da (1 * 65000 + 1 * 52000 + 1 * 36000, heterotrimeric phosphatase 2A catalyzing the dephosphorylation of fructose-6-phosphate,2-kinase:fructose-2,6-bisphosphatase); Rattus norvegicus [Nishimura 1995]
- 36000 Da (calculated from amino acid sequence, catalytic subunit); Rattus norvegicus [Kloeker 2003]
- 36000 Da (x * 36000, SDS-PAGE); Homo sapiens, Pyricularia oryzae [Rubiolo 2012, Du 2013]
- 36000 Da (x * 36000, catalytic subunit of PP1, SDS-PAGE, x * 37000, catalytic subunit of PP2A, SDS-PAGE, x * 60000, regulatory subunit of PP2A, SDS-PAGE); Rattus norvegicus [Hatori 2004]
- 37000 Da (phosphatase PP2A, catalytic subunit C, regulatory subunits A and B, 1 * 37000 + 1 * 65000 + 1 * 55000); Dictyostelium discoideum [Murphy 1999]
- 37000 Da (protein phosphatase 1, SDS-PAGE); Homo sapiens [Xie 2009]
- 37000 Da (x * 36000, catalytic subunit of PP1, SDS-PAGE, x * 37000, catalytic subunit of PP2A, SDS-PAGE, x * 60000, regulatory subunit of PP2A, SDS-PAGE); Rattus norvegicus [Hatori 2004]
- 37000 Da (x * 37000, SDS-PAGE); Drosophila melanogaster [Szoor 2001]
- 37000 Da (x * 52000-53000 Da, wild-type, SDS-PAGE, x * 37000, DELTAN-Pph22p, SDS-PAGE); Saccharomyces cerevisiae [Zabrocki 2002]
- 37320 Da (catalytic subunit, phosphatase 2A, calculation form sequence of cDNA); Bos taurus [Green 1987]
- 38000 Da (PP1alpha, tandem mass spectrometry); Mus musculus [Traweger 2008]
- 38000 Da (alphabetagamma, 1 * 66000 + 1 * 57000 + 1 * 38000, SDS-PAGE); Zea mays [Awotunde 2000]
- 38000 Da (alphbetagamma, 1 * 38000 + 1 * 65000 + 1 * 74000, SDS-PAGE); Zea mays [Dong 2001]
- 38000 Da (calculated from amino acid sequence, catalytic subunit); Rattus norvegicus [Kloeker 2003]
- 38000 Da (free catalytic subunit, SDS-PAGE); Tulipa gesneriana [Azad 2006]
- 38500 Da (x * 38500, calculated from amino acid sequence); Homo sapiens [Peti 2013]
- 39000 Da (gel filtration); Arabidopsis thaliana [Stubbs 2001]
- 41000 Da (2 * 41000, SDS-PAGE); Busycotypus canaliculatus [Brooks 1996]
- 43827 Da (x * 51000, recombinant His-tagged enzyme, SDS-PAGE, x * 43827, recombinant His-tagged enzyme, mass spectrometry); Salmonella enterica [Lai 2005]
- 440000 Da (the PP6 catalytic subunit, SAPS domain subunits PP6R1 and PP6R3, and ankyrin repeat subunit ARS-A are all detected by immunoblotting, showing copurification in complexes with apparent Mr values of above 440 kDa); Homo sapiens [Stefansson 2008]
- 45000 Da (wild type PP2A-C, SDS-PAGE); Rattus norvegicus [Yoo 2008]
- 45000 Da (x * 45000, cleaved and active form, SDS-PAGE); Rattus norvegicus [Hayashi 2009]
- 46000 Da (PP2Calpha, gel filtration, SDS-PAGE); Rattus norvegicus [Yokoyama 1996]
- 46000 Da (from sequence of cDNA calculated molecular weight is about 46000 kDa); Homo sapiens [Dai 2006]
- 48000 Da (1 * 48000, gel filtration and SDS-PAGE); Arabidopsis thaliana [Andreeva 2001a]
- 49000 Da (gel filtration); Homo sapiens [Cheng 2001]
- 51000 Da (x * 51000, recombinant His-tagged enzyme, SDS-PAGE, x * 43827, recombinant His-tagged enzyme, mass spectrometry); Salmonella enterica [Lai 2005]
- 52000 Da (1 * 65000 + 1 * 52000 + 1 * 36000, heterotrimeric phosphatase 2A catalyzing the dephosphorylation of fructose-6-phosphate,2-kinase:fructose-2,6-bisphosphatase); Rattus norvegicus [Nishimura 1995]
- 52000 Da (SDS-PAGE); Trypanosoma brucei [Anderson 2006]
- 53000 Da (deduced from nucleotide sequence); Trypanosoma brucei [Chaudhuri 2001]
- 55000 Da; Solanum lycopersicum [de la Fuente van Bentem 2003]
- 55000 Da (PP2Calpha-like phosphatase, gel filtration, SDS-PAGE); Rattus norvegicus [Yokoyama 1996]
- 55000 Da (phosphatase PP2A, A: 1 * 63000, B: 1 * 55000, C: 1 * 60000-63000, i.e. catalytic subunit, SDS-PAGE); Homo sapiens [Kamibayashi 1992]
- 55000 Da (phosphatase PP2A, catalytic subunit C, regulatory subunits A and B, 1 * 37000 + 1 * 65000 + 1 * 55000); Dictyostelium discoideum [Murphy 1999]
- 56000 Da (alpha1beta1gamma1, 1 * 31000 + 1 * 69000 + 1 * 56000, SDS-PAGE); Sus scrofa [Imaoka 1983]
- 57000 Da (1 * 57000, with fused TPR domain); Homo sapiens [Cohen 2004]
- 57000 Da (alphabetagamma, 1 * 66000 + 1 * 57000 + 1 * 38000, SDS-PAGE); Zea mays [Awotunde 2000]
- 57000 Da (x * 57000 + x * 66000, SDS-PAGE); Zea mays [Awotunde 2000]
- 60000 Da (1 * 60000 + 1 * 36000, SDS-PAGE); Homo sapiens [Kochinyan 2007]
- 60000 Da (1 * 60000, subunit A, + 2 * 18000, subunit B, retina isozyme CaN A and B subunits, SDS-PAGE); Bos taurus [Zuo 2010]
- 60000 Da (2 * 60000, SDS-PAGE); Saccharomyces boulardii (nom. inval.) [Buts 2006]
- 60000 Da (isozyme PP2B, SDS-PAGE); Homo sapiens [Yi 2008]
- 60000 Da (x * 36000, catalytic subunit of PP1, SDS-PAGE, x * 37000, catalytic subunit of PP2A, SDS-PAGE, x * 60000, regulatory subunit of PP2A, SDS-PAGE); Rattus norvegicus [Hatori 2004]
- 600000 Da (light scattering); Homo sapiens [Wilkins 2014]
- 61000 Da (1 * 61000 + 1 * 19000, calcineurin A, catalytic subunit + calcineurin B, Ca2+-binding subunit); Rattus norvegicus [Haddy 1994]
- 61000 Da (recombinant catalytic subunit of calcineurin, SDS-PAGE); Homo sapiens [Xie 2009]
- 63000 Da; Solanum lycopersicum [de la Fuente van Bentem 2003]
- 63000 Da (phosphatase 2A, 1 * 72000 + 1 * 63000 + 1 * 34000, SDS-PAGE); Homo sapiens [Nagase 1997]
- 63000 Da (phosphatase PP2A, A: 1 * 63000, B: 1 * 55000, C: 1 * 60000-63000, i.e. catalytic subunit, SDS-PAGE); Homo sapiens [Kamibayashi 1992]
- 65000 Da (1 * 65000 + 1 * 36000 + 1 * ?, the PP2A core enzyme comprises a 65000 Da scaffold subunit and a 36000 Da catalytic subunit, to gain full activity toward specific substrates the PP2A core enzyme interacts with a variable regulatory subunit to form a heterotrimeric holoenzyme); Homo sapiens [Xu 2008]
- 65000 Da (1 * 65000 + 1 * 36000 + 1 * ?, the heterotrimer consists of a 36000 Da catalytic C subunit, a 65000 Da structural A subunit, and a regulatory B subunit PP2AB); Mus musculus [Kim 2008]
- 65000 Da (1 * 65000 + 1 * 36000, the PP2A holoenzyme consists of an about 36 kDa catalytic subunit C and an about 65 kDa structural subunit A that together form an AC core dimer); Homo sapiens [Gushiken 2008]
- 65000 Da (1 * 65000 + 1 * 52000 + 1 * 36000, heterotrimeric phosphatase 2A catalyzing the dephosphorylation of fructose-6-phosphate,2-kinase:fructose-2,6-bisphosphatase); Rattus norvegicus [Nishimura 1995]
- 65000 Da (1 * 75000 + 1 * 65000 + 1 * 38000, SDS-PAGE); Tulipa gesneriana [Azad 2006]
- 65000 Da (alphbetagamma, 1 * 38000 + 1 * 65000 + 1 * 74000, SDS-PAGE); Zea mays [Dong 2001]
- 65000 Da (phosphatase PP2A, catalytic subunit C, regulatory subunits A and B, 1 * 37000 + 1 * 65000 + 1 * 55000); Dictyostelium discoideum [Murphy 1999]
- 65000-70000 Da (gel filtration); Bos taurus [Nakai 1973]
- 66000 Da (Trx-His-tagged recombinant enzyme); Homo sapiens [Dai 2006]
- 66000 Da (alphabetagamma, 1 * 66000 + 1 * 57000 + 1 * 38000, SDS-PAGE); Zea mays [Awotunde 2000]
- 66000 Da (x * 57000 + x * 66000, SDS-PAGE); Zea mays [Awotunde 2000]
- 67000 Da (SDS-PAGE); Mus musculus [Belakavadi 2007]
- 69000 Da (alpha1beta1gamma1, 1 * 31000 + 1 * 69000 + 1 * 56000, SDS-PAGE); Sus scrofa [Imaoka 1983]
- 72000 Da (phosphatase 2A, 1 * 72000 + 1 * 63000 + 1 * 34000, SDS-PAGE); Homo sapiens [Nagase 1997]
- 72000 Da (x * 130000, SDS-PAGE XPR130, x * 72000, SDS-PAGE, XN73); Xenopus laevis [Stevens 2003]
- 74000 Da (alphbetagamma, 1 * 38000 + 1 * 65000 + 1 * 74000, SDS-PAGE); Zea mays [Dong 2001]
- 75000 Da (1 * 75000 + 1 * 65000 + 1 * 38000, SDS-PAGE); Tulipa gesneriana [Azad 2006]
- 75000 Da (phosphatase PP7, calculation from amino acid sequence, SDS-PAGE); Homo sapiens [Huang 1998]
- 76000 Da (x * 76000); Homo sapiens [Cohen 2004]
- 80000 Da (x * 80000, SDS-PAGE); Plasmodium falciparum [Lindenthal 2002]
- 80000-90000 Da (phosphatase 2B, i.e. calcineurin, sedimentation equilibrium centrifugation); Mammalia, Oryctolagus cuniculus, Bos taurus [Ballou 1986, Klee 1985, Martin 1987]
- 82000 Da (gel filtration); Busycotypus canaliculatus [Brooks 1996]
- 85000 Da (gel filtration); Psophocarpus tetragonolobus [Ganguly 1999]
- 90000 Da (gel filtration); Homo sapiens [Cheng 2001]
- 92000 Da (1 * 92000, SDS-PAGE); Psophocarpus tetragonolobus [Ganguly 1999]

References:
[Nakai 1973] Nakai, C.; Thomas, J.A. Substrate specificity of glycogen synthase phosphatase from bovine heart: action on phosphorylase a and histone (1973), Biochem. Biophys. Res. Commun., 52, 530-536.
[Ballou 1986] Ballou, L.M.; Fischer, E.H. Phosphoprotein phosphatases (1986), The Enzymes, 3rd Ed. (Boyer, P. D. , ed.), 17, 311-361.
[Klee 1985] Klee, C.B.; Krinks, M.H.; Manalan, A.S.; Draetta, G.F.; Newton, D.L. Control of calcineurin protein phosphatase activity (1985), Adv. Protein Phosphatases, 1, 135-146.
[Takeda 1985] Takeda, M.; Usui, H.; Imazu, M.; Imanoka, T.; Kinohara, N.; Tsukamoto, H.; Maeta, K. The interaction and function of subunits in protein phosphatase 2A from pig heart and human erythrocyte (1985), Adv. Protein Phosphatases, 1, 215-233.
[Schlender 1985] Schlender, K.K.; Wilson, S.E.; Thysseril, T.J.; Mellgren, R.L. Characterization of polycation-stimulated phosphoprotein phosphatase (1985), Adv. Protein Phosphatases, 1, 311-326.
[Pato 1985] Pato, M.D. Properties of the smooth muscle phosphatase from turkey gizzard (1985), Adv. Protein Phosphatases, 1, 367-382.
[Thoen 1986] Thoen, C.; van Hove, L.; Stegers, H. The function of phosphorylation-dephosphorylation in messenger ribonucleoprotein translation (1986), Adv. Protein Phosphatases, 3, 121-150.
[Reed 1987] Reed, L.J.; Damuni, Z. Mitochondrial protein phosphatases (1987), Adv. Protein Phosphatases, 4, 59-76.
[Martin 1987] Martin, B.L.; Graves, D.J. The chemical mechanism of calcineurin: A model for phosphotyrosyl protein phosphatases (1987), Adv. Protein Phosphatases, 4, 95-125.
[Kramer 1987] Kramer, G.; Chen, S.C.; Wollny, E.; Hardesty, B. Characterization of a high molecular weight phosphatase from rabbit reticulocytes (1987), Adv. Protein Phosphatases, 4, 269-292.
[Polya 1988] Polya, G.M.; Haritou, M. Purification and characterization of two wheat-embryo protein phosphatases (1988), Biochem. J., 251, 357-363.
[Usui 1988] Usui, H.; Imazu, M.; Maeta, K.; Tsukamoto, H.; Azuma, K.; Takeda, M. Three distinct forms of type 2A protein phosphatase in human erythrocyte cytosol (1988), J. Biol. Chem., 263, 3752-3761.
[Waelkens 1987a] Waelkens, E.; Goris, P.A.; Merlevede, W. The polycation-stimulated protein phosphatases: regulation and specificity (1987), Adv. Enzyme Regul., 26, 241-270.
[Green 1987] Green, D.D.; Yang, S.; Mumby, M.C. Molecular cloning and sequence analysis of the catalytic subunit of bovine type 2A protein phosphatase (1987), Proc. Natl. Acad. Sci. USA, 84, 4880-4884.
[Mieskes 1987] Mieskes, G.; S๖ling, H.D. Protein phosphatases of the guinea-pig parotid gland (1987), Eur. J. Biochem., 167, 377-382.
[Tung 1985] Tung, H.Y.L.; Alemany, S.; Cohen, P. The protein phosphatases involved in cellular regulation. 2. Purification, subunit structure and properties of protein phosphatases-2A0, 2A1, and 2A2 from rabbit skeletal muscle (1985), Eur. J. Biochem., 148, 253-263.
[Kanayama 1985] Kanayama, K.; Wada, K.; Negami, A.; Yamamura, H.; Tanabe, T. Purification of protein phosphatase from hen oviduct (1985), FEBS Lett., 184, 78-81.
[Lin 1980] Lin, P.P.C Phosphoprotein phosphatase of soybean hypocotyls. Purification, properties, and substrate specificities (1980), Plant Physiol., 66, 368-374.
[Tamura 1980a] Tamura, S.; Tsuiki, S. Purification and subunit structure of rat-liver phosphoprotein phosphatase, whose molecular weight is 260000 by gel filtration (phosphatase IB) (1980), Eur. J. Biochem., 111, 217-224.
[Tamura 1980b] Tamura, S.; Kikuchi, H.; Kikuchi, K.; Hiraga, A.; Tsuiki, S. Purification and subunit structure of a high-molecular-weight phosphoprotein phosphatase (phosphatase II) from rat liver (1980), Eur. J. Biochem., 104, 347-355.
[Titanji 1977] Titanji, V.P.K. Purification and properties of a phosphoprotein phosphatase from rat liver (1977), Biochim. Biophys. Acta, 481, 140-151.
[Imaoka 1983] Imaoka, T.; Imazu, M.; Usui, H.; Kinohara, N.; Takeda, M. Resolution and reassociation of three distinct components from pig heart phosphoprotein phosphatase (1983), J. Biol. Chem., 258, 1526-1535.
[Honkanen 1991] Honkanen, R.E.; Zwiller, J.; Daily, S.L.; Khatra, B.S.; Dukelow, M.; Boynton, A.L. Identification, purification, and characterization of a novel serine/threonine protein phosphatase from bovine brain (1991), J. Biol. Chem., 266, 6614-6619.
[Kamibayashi 1992] Kamibayashi, C.; Lickteig, R.L.; Estes, R.; Walter, G.; Mumby, M.C. Expression of a subunit of protein phosphatase 2A and characterization of its interaction with the catalytic and regulatory subunits (1992), J. Biol. Chem., 267, 21864-21872.
[Zhou 1993] Zhou, S.; Clemens, J.C.; Hakes, D.J.; Barford, D.; Dixon, J.E. Expression, purification, crystallization, and biochemical characterization of a recombinant protein phosphatase (1993), J. Biol. Chem., 268, 17754-17761.
[Haddy 1994] Haddy, A.; Rusnak, F. Overexpression and characterization of a recombinant form of rat calcineurin A (1994), Biochem. Biophys. Res. Commun., 200, 1221-1229.
[Nishimura 1995] Nishimura, M.; Uyeda, K. Purification and characterization of a novel xylulose 5-phosphate-activated protein phosphatase catalyzing dephosphorylation of fructose-6-phosphate,2-kinase:fructose-2,6-bisphosphatase (1995), J. Biol. Chem., 270, 26341-26346.
[Szöör 1995] Szöör, B.; Feher, Z.; Bako, E.; Erdödi, F.; Szabo, G.; Gergely, P.; Dombradi, V. Isolation and characterization of the catalytic subunit of protein phosphatase 2A from Neurospora crassa (1995), Comp. Biochem. Physiol. B, 112, 515-522.
[Yokoyama 1996] Yokoyama, N.; Kobayashi, T.; Tamura, S.; Sugiya, H. Purification and characterization of protein phosphatase 2C in rat parotid acinar cells: two forms of Mg2+-avtivated histone phosphatase and phosphorylation by cAMP-dependent protein kinase (1996), Arch. Biochem. Biophys., 331, 1-8.
[Brooks 1996] Brooks, S.P.J.; Storey, K.B. Purification and characterization of a protein phosphatase that dephosphorylates pyruvate kinase in an anoxia tolerant animal (1996), Biochem. Mol. Biol. Int., 38, 1223-1234.
[Nagase 1997] Nagase, T.; Murakami, T.; Nozaki, H.; Inoue, R.; Nishito, Y.; Tanabe, O.; Usui, H.; Takeda, M. Tissue and subcellular distributions, and characterization of rat brain protein phosphatase 2A containing a 72-kDa delta/B subunit (1997), J. Biochem., 122, 178-187.
[Mukhopadhyay 1999] Mukhopadhyay, S.; Kapatral, V.; Xu, W.; Chakrabarty, A.M. Characterization of a Hankๆs type serine/threonine kinase and serine/threonine phosphoprotein phosphatase in Pseudomonas aeruginosa (1999), J. Bacteriol., 181, 6615-6622.
[Solow 1997] Solow, B.; Young, J.C.; Kennelly, P.J. Gene cloning and expression and characterization of a toxin-sensitive protein phosphatase from the methanogenic archaeon Methanosarcina thermophila TM-1 (1997), J. Bacteriol., 179, 5072-5075.
[Huang 1998] Huang, X.; Honkanen, R.E. Molecular cloning, expression, and characterization of a novel human serine/threonine protein phosphatase PP7, that is homologous to Drosophila retinal degeneration C gene product (rdgC) (1998), J. Biol. Chem., 273, 1462-1468.
[Hanlon 1998] Hanlon, N.; Barford, D. Purification and crystallization of the CDL-associated protein phosphatase KAP expressed in Escherichia coli (1998), Protein Sci., 7, 508-511.
[Ganguly 1999] Ganguly, S.; Singh, M. Purification and characterization of a protein phosphatase from winged bean (1999), Phytochemistry, 52, 239-246.
[Murphy 1999] Murphy, M.B.; Levi, S.K.; Egelhoff, T.T. Molecular characterization and immunolocalization of Dictyostelium discoideum protein phosphatase 2A (1999), FEBS Lett., 456, 7-12.
[Szoor 2001] Szoor, B.; Gross, S.; Alphey, L. Biochemical characterization of recombinant Drosophila type 1 serine/threonine protein phosphatase (PP1c) produced in Pichia pastoris (2001), Arch. Biochem. Biophys., 396, 213-218.
[Andreeva 2001a] Andreeva, A.V.; Solov'eva, O.V.; Kakuev, D.L.; Kutuzov, M.A. Purification of plant protein phosphatase PP7 and evidence for its redox regulation (2001), Arch. Biochem. Biophys., 396, 65-70.
[Awotunde 2000] Awotunde, O.S.; Sugajska, E.; Zolnierowicz, S.; Muszynska, G. Characterisation of two protein phosphatase 2A holoenzymes from maize seedlings (2000), Biochim. Biophys. Acta, 1480, 65-76.
[Stubbs 2001] Stubbs, M.D.; Tran, H.T.; Atwell, A.J.; Smith, C.S.; Olson, D.; Moorhead, G.B. Purification and properties of Arabidopsis thaliana type 1 protein phosphatase (PP1) (2001), Biochim. Biophys. Acta, 1550, 52-63.
[Zabrocki 2002] Zabrocki, P.; Swiatek, W.; Sugajska, E.; Thevelein, J.M.; Wera, S.; Zolnierowicz, S. The Saccharomyces cerevisiae type 2A protein phosphatase Pph22p is biochemically different from mammalian PP2A (2002), Eur. J. Biochem., 269, 3372-3382.
[Stevens 2003] Stevens, I.; Janssens, V.; Martens, E.; Dilworth, S.; Goris, J.; Van Hoof, C. Identification and characterization of B"-subunits of protein phosphatase 2 A in Xenopus laevis oocytes and adult tissues (2003), Eur. J. Biochem., 270, 376-387.
[Chaudhuri 2001] Chaudhuri, M. Cloning and characterization of a novel serine/threonine protein phosphatase type 5 from Trypanosoma brucei (2001), Gene, 266, 1-13.
[Dobson 2001] Dobson, S.; Bracchi, V.; Chakrabarti, D.; Barik, S. Characterization of a novel serine/threonine protein phosphatase (PfPPJ) from the malaria parasite, Plasmodium falciparum (2001), Mol. Biochem. Parasitol., 115, 29-39.
[Lindenthal 2002] Lindenthal, C.; Klinkert, M.Q. Identification and biochemical characterisation of a protein phosphatase 5 homologue from Plasmodium falciparum (2002), Mol. Biochem. Parasitol., 120, 257-268.
[Cheng 2001] Cheng, L.Y.; Wang, J.Z.; Gong, C.X.; Pei, J.J.; Zaidi, T.; Grundke-Iqbal, I.; Iqbal, K. Multiple forms of phosphatase from human brain: isolation and partial characterization of affi-gel blue nonbinding phosphatase activities (2001), Neurochem. Res., 26, 425-438.
[de la Fuente van Bentem 2003] de la Fuente van Bentem, S.; Vossen, J.H.; Vermeer, J.E.; de Vroomen, M.J.; Gadella, T.W., Jr.; Haring, M.A.; Cornelissen, B.J. The subcellular localization of plant protein phosphatase 5 isoforms is determined by alternative splicing (2003), Plant Physiol., 133, 702-712.
[Dong 2001] Dong, L.; Ermolova, N.V.; Chollet, R. Partial purification and biochemical characterization of a heteromeric protein phosphatase 2A holoenzyme from maize (Zea mays L.) leaves that dephosphorylates C4 phosophoenolpyruvate carboxylase (2001), Planta, 213, 379-389.
[Kloeker 2003] Kloeker, S.; Reed, R.; McConnell, J.L.; Chang, D.; Tran, K.; Westphal, R.S.; Law, B.K.; Colbran, R.J.; Kamoun, M.; Campbell, K.S.; Wadzinski, B.E. Parallel purification of three catalytic subunits of the protein serine/threonine phosphatase 2A family (PP2A(C), PP4(C), and PP6(C)) and analysis of the interaction of PP2A(C) with alpha4 protein (2003), Protein Expr. Purif., 31, 19-33.
[Cohen 2004] Cohen, P.T.W Overview of protein serine/threonine phosphatases (2004), Topics in Current Genetics (Arino, J. , Alexander, D. R. Eds. ) Springer, 5, 1-20.
[Zeke 2005] Zeke, T.; Morrice, N.; Vazquez-Martin, C.; Cohen, P.T. Human protein phosphatase 5 dissociates from heat-shock proteins and is proteolytically activated in response to arachidonic acid and the microtubule-depolymerizing drug nocodazole (2005), Biochem. J., 385, 45-56.
[Hatori 2004] Hatori, H.; Zenkoh, T.; Kobayashi, M.; Ohtsu, Y.; Shigematsu, N.; Setoi, H.; Hino, M.; Handa, H. FR225659-binding proteins: identification as serine/threonine protein phosphatase PP1 and PP2A using high-performance affinity beads (2004), J. Antibiot., 57, 456-461.
[Lai 2005] Lai, S.M.; Le Moual, H. PrpZ, a Salmonella enterica serovar typhi serine/threonine protein phosphatase 2C with dual substrate specificity (2005), Microbiology, 151, 1159-1167.
[Belakavadi 2007] Belakavadi, M.; Prabhakar, B.T.; Salimath, B.P. Purification and characterization of butyrate-induced protein phosphatase involved in apoptosis of Ehrlich ascites tumor cells (2007), Biochim. Biophys. Acta, 1770, 39-47.
[Kochinyan 2007] Kochinyan, S.; Sun, L.; Ghosh, I.; Barshevsky, T.; Xu, J.; Xu, M.Q. Use of intein-mediated phosphoprotein arrays to study substrate specificity of protein phosphatases (2007), Biotechniques, 42, 63-69.
[Suhre 2006] Suhre, M.H.; Wegele, H.; Wandinger, S.K. Expression, purification and refolding of the phosphatase domain of protein phosphatase 1 (Ppt1) from Saccharomyces cerevisiae (2006), Int. J. Biol. Macromol., 39, 23-28.
[Dai 2006] Dai, J.; Zhang, J.; Sun, Y.; Wu, Q.; Sun, L.; Ji, C.; Gu, S.; Feng, C.; Xie, Y.; Mao, Y. Characterization of a novel human protein phosphatase 2C family member, PP2Ckappa (2006), Int. J. Mol. Med., 17, 1117-1123.
[Azad 2006] Azad, M.A.; Sawa, Y.; Ishikawa, T.; Shibata, H. Purification and characterization of protein phosphatase 2A from petals of the tulip Tulipa gesnerina (2006), J. Biochem. Mol. Biol., 39, 671-676.
[Anderson 2006] Anderson, S.; Jones, C.; Saha, L.; Chaudhuri, M. Functional characterization of the serine/threonine protein phosphatase 5 from Trypanosoma brucei (2006), J. Parasitol., 92, 1152-1161.
[Foley 2007] Foley, T.D.; Petro, L.A.; Stredny, C.M.; Coppa, T.M. Oxidative inhibition of protein phosphatase 2A activity: role of catalytic subunit disulfides (2007), Neurochem. Res., 32, 1957-1964.
[Buts 2006] Buts, J.P.; Dekeyser, N.; Stilmant, C.; Delem, E.; Smets, F.; Sokal, E. Saccharomyces boulardii produces in rat small intestine a novel protein phosphatase that inhibits Escherichia coli endotoxin by dephosphorylation (2006), Pediatr. Res., 60, 24-29.
[Stefansson 2008] Stefansson, B.; Ohama, T.; Daugherty, A.E.; Brautigan, D.L. Protein phosphatase 6 regulatory subunits composed of ankyrin repeat domains (2008), Biochemistry, 47, 1442-1451.
[Mourtada-Maarabouni 2008] Mourtada-Maarabouni, M.; Williams, G.T. Protein phosphatase 4 regulates apoptosis, proliferation and mutation rate of human cells (2008), Biochim. Biophys. Acta, 1783, 1490-1502.
[Yi 2008] Yi, K.D.; Simpkins, J.W. Protein phosphatase 1, protein phosphatase 2A, and calcineurin play a role in estrogen-mediated neuroprotection (2008), Endocrinology, 149, 5235-5243.
[Xie 2009] Xie, X.J.; Huang, W.; Xue, C.Z.; Wei, Q. The nonconserved N-terminus of protein phosphatase 2B confers its properties to protein phosphatase 1 (2009), IUBMB Life, 61, 178-183.
[Kim 2008] Kim, S.I.; Kwak, J.H.; Wang, L.; Choi, M.E. Protein phosphatase 2A is a negative regulator of transforming growth factor-beta1-induced TAK1 activation in mesangial cells (2008), J. Biol. Chem., 283, 10753-10763.
[Gushiken 2008] Gushiken, F.C.; Patel, V.; Liu, Y.; Pradhan, S.; Bergeron, A.L.; Peng, Y.; Vijayan, K.V. Protein phosphatase 2A negatively regulates integrin alpha(IIb)beta(3) signaling (2008), J. Biol. Chem., 283, 12862-12869.
[Yoo 2008] Yoo, S.J.; Jimenez, R.H.; Sanders, J.A.; Boylan, J.M.; Brautigan, D.L.; Gruppuso, P.A. The alpha4-containing form of protein phosphatase 2A in liver and hepatic cells (2008), J. Cell. Biochem., 105, 290-300.
[Wang 2008b] Wang, N.; Leung, H.T.; Pak, W.L.; Carl, Y.T.; Wadzinski, B.E.; Shieh, B.H. Role of protein phosphatase 2A in regulating the visual signaling in Drosophila (2008), J. Neurosci., 28, 1444-1451.
[Xu 2008] Xu, Y.; Chen, Y.; Zhang, P.; Jeffrey, P.D.; Shi, Y. Structure of a protein phosphatase 2A holoenzyme: insights into B55-mediated Tau dephosphorylation (2008), Mol. Cell, 31, 873-885.
[Traweger 2008] Traweger, A.; Wiggin, G.; Taylor, L.; Tate, S.A.; Metalnikov, P.; Pawson, T. Protein phosphatase 1 regulates the phosphorylation state of the polarity scaffold Par-3 (2008), Proc. Natl. Acad. Sci. USA, 105, 10402-10407.
[Hayashi 2009] Hayashi, H.; Campenot, R.B.; Vance, D.E.; Vance, J.E. Protection of neurons from apoptosis by apolipoprotein E-containing lipoproteins does not require lipoprotein uptake and involves activation of phospholipase Cgamma1 and inhibition of calcineurin (2009), J. Biol. Chem., 284, 29605-29613.
[Zuo 2010] Zuo, Y.; Selvakumar, P.; Sharma, R.K. Molecular cloning and biochemical characterization of bovine retina calcineurin (2010), Mol. Cell. Biochem., 333, 73-82.
[Kennelly 1993] Kennelly, P.J.; Oxenrider, K.A.; Leng, J.; Cantwell, J.S.; Zhao, N. Identification of a serine/threonine-specific protein phosphatase from the archaebacterium Sulfolobus solfataricus (1993), J. Biol. Chem., 268, 6505-6510.
[Leng 1995] Leng, J.; Cameron, A.J.; Buckel, S.; Kennelly, P.J. Isolation and cloning of a protein-serine/threonine phosphatase from an archaeon (1995), J. Bacteriol., 177, 6510-6517.
[Mai 1998] Mai, B.; Frey, G.; Swanson, R.V.; Mathur, E.J.; Stetter, K.O. Molecular cloning and functional expression of a protein-serine/threonine phosphatase from the hyperthermophilic archaeon Pyrodictium abyssi TAG11 (1998), J. Bacteriol., 180, 4030-4035.
[Rubiolo 2012] Rubiolo, J.A.; Lopez-Alonso, H.; Alfonso, A.; Vega, F.V.; Vieytes, M.R.; Botana, L.M. Characterization and activity determination of the human protein phosphatase 2A catalytic subunit alpha expressed in insect larvae (2012), Appl. Biochem. Biotechnol., 167, 918-928.
[Du 2013] Du, Y.; Shi, Y.; Yang, J.; Chen, X.; Xue, M.; Zhou, W.; Peng, Y.L. A serine/threonine-protein phosphatase PP2A catalytic subunit is essential for asexual development and plant infection in Magnaporthe oryzae (2013), Curr. Genet., 59, 33-41.
[Peti 2013] Peti, W.; Nairn, A.C.; Page, R. Structural basis for protein phosphatase 1 regulation and specificity (2013), FEBS J., 280, 596-611.
[Taira 2013] Taira, J.; Kida, Y.; Kuwano, K.; Higashimoto, Y. Protein phosphatase 2A dephosphorylates phosphoserines in nucleocytoplasmic shuttling and secretion of high mobility group box 1 (2013), J. Biochem., 154, 299-308.
[Wilkins 2014] Wilkins, J.; McConnell, C.; Tipton, P.; Hannink, M. A conserved motif mediates both multimer formation and allosteric activation of phosphoglycerate mutase 5 (2014), J. Biol. Chem., 289, 25137-25148 .
[Menegatti 2015] Menegatti, A.C.O.; Vernal, J.; Terenzi, H. The unique serine/threonine phosphatase from the minimal bacterium Mycoplasma synoviae biochemical characterization and metal dependence (2015), J. Biol. Inorg. Chem., 20, 61-75 .